Organism: Homo sapiens

Ligands in cell-cell communication lists:
NMU (Neuromedin-U): listed by Baccin 2019 (via LIANA), CellChatDB (via LIANA), CellChatDB v2, CellPhoneDB (via LIANA), CellPhoneDB v5, CellTalkDB, Cellinker (via LIANA), ConnectomeDB2025, Guide to Pharmacology (via LIANA), HPMR (via LIANA), LIANA consensus, LRdb, NicheNet v1, NicheNet v2, OmniPath ligrecextra, Pavlicev 2017, Ramilowski 2015, connectomeDB2020, iTALK; NMU signalling; secreted signaling; KEGG: hsa04080; Signaling by Neuromedin; ligand-receptor; secreted ligand; literature supported; stimulation; PMID 10894543, 15292653, 10899166, 15331768, 10811630, 35440625
NMS (Neuromedin-S): listed by Baccin 2019 (via LIANA), CellChatDB (via LIANA), CellChatDB v2, CellPhoneDB (via LIANA), CellPhoneDB v5, CellTalkDB, Cellinker (via LIANA), ConnectomeDB2025, Guide to Pharmacology (via LIANA), LIANA consensus, LRdb, NicheNet v1, NicheNet v2, OmniPath ligrecextra, Pavlicev 2017, Ramilowski 2015, connectomeDB2020, iTALK; NMU signalling; secreted signaling; Signaling by Neuromedin; ligand-receptor; secreted ligand; literature supported; stimulation; PMID 29288685, 15635449, 35440625
(-)-Morphine: listed by MetaLinksDB; metabolite binding; score 382
2-Arachidonyl Glycerol ether: listed by MetaLinksDB; metabolite binding; score 205
AGT (Angiotensinogen): listed by NicheNet v1; predicted
ANXA1 (Annexin A1): listed by NicheNet v1; predicted
APLN (Apelin): listed by NicheNet v1; predicted
APP (Amyloid-beta precursor protein): listed by NicheNet v1; predicted
AVP (Vasopressin-neurophysin 2-copeptin): listed by NicheNet v1; predicted
Acetaldehyde: listed by MetaLinksDB; metabolite binding; score 375
Acetylcholine: listed by MetaLinksDB; metabolite activation; score 921
Adenosine: listed by MetaLinksDB; metabolite binding; score 921
Alfentanil: listed by MetaLinksDB; metabolite binding; score 273
Amitriptyline: listed by MetaLinksDB; metabolite binding; score 286
Amoxapine: listed by MetaLinksDB; metabolite binding; score 214
Amphetamine: listed by MetaLinksDB; metabolite binding; score 275
Anandamide: listed by MetaLinksDB; metabolite binding; score 211
C3 (Complement C3): listed by NicheNet v1; predicted
C5 (Complement C5): listed by NicheNet v1; predicted
CCK (Cholecystokinin): listed by NicheNet v1; predicted
CCL19 (C-C motif chemokine 19): listed by NicheNet v1; predicted
CCL20 (C-C motif chemokine 20): listed by NicheNet v1; predicted
CCL21 (C-C motif chemokine 21): listed by NicheNet v1; predicted
CCL25 (C-C motif chemokine 25): listed by NicheNet v1; predicted
CCL27 (C-C motif chemokine 27): listed by NicheNet v1; predicted
CCL28 (C-C motif chemokine 28): listed by NicheNet v1; predicted
CCL5 (C-C motif chemokine 5): listed by NicheNet v1; predicted
CORT (Cortistatin): listed by NicheNet v1; predicted
CXCL10 (C-X-C motif chemokine 10): listed by NicheNet v1; predicted
CXCL11 (C-X-C motif chemokine 11): listed by NicheNet v1; predicted
CXCL12 (Stromal cell-derived factor 1): listed by NicheNet v1; predicted
CXCL13 (C-X-C motif chemokine 13): listed by NicheNet v1; predicted
CXCL16 (C-X-C motif chemokine 16): listed by NicheNet v1; predicted
CXCL2 (C-X-C motif chemokine 2): listed by NicheNet v1; predicted
CXCL3 (C-X-C motif chemokine 3): listed by NicheNet v1; predicted
CXCL5 (C-X-C motif chemokine 5): listed by NicheNet v1; predicted
CXCL6 (C-X-C motif chemokine 6): listed by NicheNet v1; predicted
CXCL9 (C-X-C motif chemokine 9): listed by NicheNet v1; predicted
Carvedilol: listed by MetaLinksDB; metabolite binding; score 274
Chlorpromazine: listed by MetaLinksDB; metabolite binding; score 267
Ciprofloxacin: listed by MetaLinksDB; metabolite binding; score 282
Clenbuterol: listed by MetaLinksDB; metabolite binding; score 276
Cyclohexylamine: listed by MetaLinksDB; metabolite binding; score 307
D-Mannose: listed by MetaLinksDB; metabolite binding; score 322
Desipramine: listed by MetaLinksDB; metabolite binding; score 280
Dopamine: listed by MetaLinksDB; metabolite binding; score 925
EDN1 (Endothelin-1): listed by NicheNet v1; predicted
EDN2 (Endothelin-2): listed by NicheNet v1; predicted
EDN3 (Endothelin-3): listed by NicheNet v1; predicted
F2 (Prothrombin): listed by NicheNet v1; predicted
GAL (Galanin peptides): listed by NicheNet v1; predicted
GAST (Gastrin): listed by NicheNet v1; predicted
GCG (Pro-glucagon): listed by NicheNet v1; predicted
GHRL (Appetite-regulating hormone): listed by NicheNet v1; predicted
GNRH1 (Progonadoliberin-1): listed by NicheNet v1; predicted
GRP (Gastrin-releasing peptide): listed by NicheNet v1; predicted
Glycine: listed by MetaLinksDB; metabolite binding; score 283
HCRT (Hypocretin neuropeptide precursor): listed by NicheNet v1; predicted
HEBP1 (Heme-binding protein 1): listed by NicheNet v1; predicted
Histamine: listed by MetaLinksDB; metabolite binding; score 935; metabolite activation
INSL5 (Insulin-like peptide INSL5): listed by NicheNet v1; predicted
KISS1 (Metastasis-suppressor KiSS-1): listed by NicheNet v1; predicted
KNG1 (Kininogen-1): listed by NicheNet v1; predicted
MG(0:0/20:4(5Z,8Z,11Z,14Z)/0:0): listed by MetaLinksDB; metabolite binding; score 910
NMB (Neuromedin-B): listed by NicheNet v1; predicted
NPB (Neuropeptide B): listed by NicheNet v1; predicted
NPFF (Pro-FMRFamide-related neuropeptide FF): listed by NicheNet v1; predicted
NPS (Neuropeptide S): listed by NicheNet v1; predicted
NPW (Neuropeptide W): listed by NicheNet v1; predicted
NPY (Pro-neuropeptide Y): listed by NicheNet v1; predicted
NTS (Neurotensin/neuromedin N): listed by NicheNet v1; predicted
Norepinephrine: listed by MetaLinksDB; metabolite binding; score 922
Nortriptyline: listed by MetaLinksDB; metabolite binding; score 286
OXT (Oxytocin-neurophysin 1 proprotein): listed by NicheNet v1; predicted
Oxymetazoline: listed by MetaLinksDB; metabolite binding; score 270
PA(16:0/16:0): listed by MetaLinksDB; metabolite binding; score 322
PDYN (Proenkephalin-B): listed by NicheNet v1; predicted
PE(16:0/16:0): listed by MetaLinksDB; metabolite binding; score 322
PENK (Proenkephalin-A): listed by NicheNet v1; predicted
PF4 (Platelet factor 4): listed by NicheNet v1; predicted
PMCH (Pro-MCH): listed by NicheNet v1; predicted
PNOC (Prepronociceptin): listed by NicheNet v1; predicted
POMC (Pro-opiomelanocortin): listed by NicheNet v1; predicted
PPBP (Platelet basic protein): listed by NicheNet v1; predicted
PPY (Pancreatic polypeptide prohormone): listed by NicheNet v1; predicted
PROK1 (Prokineticin-1): listed by NicheNet v1; predicted
PROK2 (Prokineticin-2): listed by NicheNet v1; predicted
PYY (Peptide YY): listed by NicheNet v1; predicted
Palmitic acid: listed by MetaLinksDB; metabolite binding; score 945; metabolite activation
Polyoxyethylene 40 monostearate: listed by MetaLinksDB; metabolite binding; score 287
Prazosin: listed by MetaLinksDB; metabolite binding; score 366
Prostaglandin E1: listed by MetaLinksDB; metabolite binding; score 271
Prostaglandin E2: listed by MetaLinksDB; metabolite binding; score 928
QRFP (Orexigenic neuropeptide QRFP): listed by NicheNet v1; predicted
RLN3 (Relaxin-3): listed by NicheNet v1; predicted
Retinal: listed by MetaLinksDB; metabolite binding; score 322
SAA1 (Serum amyloid A-1 protein): listed by NicheNet v1; predicted
SST (Somatostatin): listed by NicheNet v1; predicted
Serotonin: listed by MetaLinksDB; metabolite binding; score 928
TAC1 (Protachykinin-1): listed by NicheNet v1; predicted
TAC3 (Tachykinin-3): listed by NicheNet v1; predicted
TRH (Pro-thyrotropin-releasing hormone): listed by NicheNet v1; predicted
Tamsulosin: listed by MetaLinksDB; metabolite binding; score 325
Thioproperazine: listed by MetaLinksDB; metabolite binding; score 275
Thromboxane A2: listed by MetaLinksDB; metabolite inhibition; score 921
Thymidine: listed by MetaLinksDB; metabolite binding; score 205
Trazodone: listed by MetaLinksDB; metabolite binding; score 209
Trehalose: listed by MetaLinksDB; metabolite binding; score 322
UTS2 (Urotensin-2): listed by NicheNet v1; predicted
UTS2B (Urotensin-2B): listed by NicheNet v1; predicted
Uridine 5'-diphosphate: listed by MetaLinksDB; metabolite binding; score 917
Valsartan: listed by MetaLinksDB; metabolite binding; score 417; metabolite activation
XCL1 (Lymphotactin): listed by NicheNet v1; predicted
XCL2 (Cytokine SCM-1 beta): listed by NicheNet v1; predicted
beta-Ionone: listed by MetaLinksDB; metabolite binding; score 322

Receptor: NMUR1
Protein name: Neuromedin-U receptor 1